Macrocin
KEGG compound C00744
Also called: Tylosin C

Properties:
* Formula: C45H75NO17
* Exact mass: 901.5035
* Mol weight: 902.07
* Sequence: 0 Mtk  1 Mtd  2 Mtd  3 Man  4 Mte  5 Etk  6 Mtk  7 Man
* Type: PK
* Organism: Streptomyces fradiae
* Gene: 0-2 tylG [UP:O33954]; 3 tylG [UP:O33955]; 4-5 tylG [UP:O33956]; 6 tylG [UP:O33957]; 7 tylG [UP:O33958]

Reactions:
* S-Adenosyl-L-methionine + Macrocin <=> S-Adenosyl-L-homocysteine + Tylosin (R02858, EC 2.1.1.101)
* S-Adenosyl-L-methionine + Demethylmacrocin <=> S-Adenosyl-L-homocysteine + Macrocin (R02859, EC 2.1.1.102)

Pathways:
* Biosynthesis of 12-, 14- and 16-membered macrolides (map00522)
* Metabolic pathways (map01100)
* Biosynthesis of secondary metabolites (map01110)

Modules:
* Tylosin biosynthesis, methylmalonyl-CoA + malonyl-CoA => tylactone => tylosin (M00773)

Classification:
* Lipids > PK  Polyketides > PK04 Macrolides and lactone polyketides

Cross-references:
* CAS: 11049-15-3
* PubChem: 4006
* KNApSAcK: C00018716
* PDB-CCD: 3ZP[PDBj]
* NIKKAJI: J147.592D
